NrdR regulon
Streptococcus mutans UA159, RegPrecise 3

Biological process: Deoxyribonucleotide biosynthesis
Effector: Deoxyribonucleotides
Regulator family: NrdR
Regulator locus tag: SMU.1923c
Regulog: NrdR - Streptococcaceae
Regulator type: Transcription factor
Regulation mode: repressor
Size: 6 genes in 2 operons
Method: comparative genomics reconstruction; positions are relative to the first gene's start codon

Regulated operons:
Operon nrdD-SDEG_2077-SAG2083-nrdG
  Sites: TATCAATATATTGTGT at -92 (score 5.2); CCACAATATATTGATT at -61 (score 5.5)
  nrdD (SMU.2074): Ribonucleotide reductase of class III (anaerobic), large subunit (EC 1.17.4.2)
  SDEG_2077 (SMU.2073c): Conserved hypothetical protein
  SAG2083 (SMU.2072c): Predicted acetyltransferase (EC 2.3.1.-)
  nrdG (SMU.2071): Ribonucleotide reductase of class III (anaerobic), activating protein (EC 1.97.1.4)
Operon ndrH-nrdE
  Sites: ACACTATATCTTGTGG at -136 (score 5.3); GTACTATATTTTGTGT at -104 (score 4.5)
  ndrH (SMU.669c): Glutaredoxin-like protein NrdH
  nrdE (SMU.668c): Ribonucleotide reductase of class Ib (aerobic), alpha subunit (EC 1.17.4.1)
